Curated chemical-gene interactions, Comparative Toxicogenomics Database
Organism: Rattus norvegicus

The compound results in increased expression of protein:
- Tacr1, Trpv1 (PMID 18809416)

The compound results in increased phosphorylation of protein:
- Trpv1 (PMID 18809416)

Interactions in context:
- 1-(6-((3-methoxyestra-1,3,5(10)-trien-17-yl)amino)hexyl)-1H-pyrrole-2,5-dione inhibits the reaction [the compound promotes the reaction [Capsaicin results in increased secretion of TAC1 protein]] (PMID 18809416)
- bisindolylmaleimide I inhibits the reaction [the compound promotes the reaction [Capsaicin results in increased secretion of TAC1 protein]] (PMID 18809416)
- capsazepine inhibits the reaction [the compound promotes the reaction [Capsaicin results in increased secretion of TAC1 protein]] (PMID 18809416)
- CP 96345 inhibits the reaction [the compound promotes the reaction [Capsaicin results in increased secretion of TAC1 protein]] (PMID 18809416)
- Go 6976 inhibits the reaction [the compound promotes the reaction [Capsaicin results in increased secretion of TAC1 protein]] (PMID 18809416)
- the compound promotes the reaction [Capsaicin results in increased secretion of TAC1 protein] (PMID 18809416)
- Indomethacin inhibits the reaction [the compound promotes the reaction [Capsaicin results in increased secretion of TAC1 protein]] (PMID 18809416)
- N-(2-cyclohexyloxy-4-nitrophenyl)methanesulfonamide inhibits the reaction [the compound promotes the reaction [Capsaicin results in increased secretion of TAC1 protein]] (PMID 18809416)
- pyrazolanthrone promotes the reaction [the compound promotes the reaction [Capsaicin results in increased secretion of TAC1 protein]] (PMID 18809416)
- SB 203580 inhibits the reaction [the compound promotes the reaction [Capsaicin results in increased secretion of TAC1 protein]] (PMID 18809416)
- U 0126 inhibits the reaction [the compound promotes the reaction [Capsaicin results in increased secretion of TAC1 protein]] (PMID 18809416)
- 1-(6-((3-methoxyestra-1,3,5(10)-trien-17-yl)amino)hexyl)-1H-pyrrole-2,5-dione inhibits the reaction [the compound results in increased phosphorylation of TRPV1 protein] (PMID 18809416)
- bisindolylmaleimide I inhibits the reaction [the compound results in increased phosphorylation of TRPV1 protein] (PMID 18809416)
- CP 96345 inhibits the reaction [the compound results in increased phosphorylation of TRPV1 protein] (PMID 18809416)
- Go 6976 inhibits the reaction [the compound results in increased phosphorylation of TRPV1 protein] (PMID 18809416)
- Indomethacin inhibits the reaction [the compound results in increased phosphorylation of TRPV1 protein] (PMID 18809416)
- N-(2-cyclohexyloxy-4-nitrophenyl)methanesulfonamide inhibits the reaction [the compound results in increased phosphorylation of TRPV1 protein] (PMID 18809416)
- SB 203580 inhibits the reaction [the compound results in increased phosphorylation of TRPV1 protein] (PMID 18809416)
- U 0126 inhibits the reaction [the compound results in increased phosphorylation of TRPV1 protein] (PMID 18809416)

Compound: GR 73632 (MeSH C068032)
